A human disease entry

Genes:
  ALKKUCS (bridge-like lipid transfer protein family member 1)

This disease is Alkuraya-Kucinskas syndrome.
KEGG disease H02494
Category: Congenital malformation

Alkuraya-Kucinskas syndrome is an autosomal recessive syndrome characterized by brain atrophy with clubfoot and arthrogryposis. It has been reported that mutations in ALKKUCS are associated with this syndrome. ALKKUCS is required for synaptic vesicle recycling.

Classification:
  Human diseases in ICD-11 classification > 20 Developmental anomalies > Structural developmental anomalies primarily affecting one body system > Structural developmental anomalies of the nervous system > LA0Y  Other specified structural developmental anomalies of the nervous system

Cross-references:
  ICD-11: LA0Y
  OMIM: 617822

References:
  Gueneau L et al. KIAA1109 Variants Are Associated with a Severe Disorder of Brain Development and Arthrogryposis. Am J Hum Genet 102:116-132 (2018) doi:10.1016/j.ajhg.2017.12.002
  Verstreken P et al. Tweek, an evolutionarily conserved protein, is required for synaptic vesicle recycling. Neuron 63:203-15 (2009) doi:10.1016/j.neuron.2009.06.017
